Reaction: pyruvate (MNXM23) + NH4(+) (MNXM729302) + L-selenohomocysteine (MNXM733066) = L-selenocystathionine (MNXM731932) + H2O (WATER)
Mass and charge balanced.
Compounds:
- pyruvate (MNXM23; chebi:15361), C3H3O3, charge -1, SMILES CC(=O)C(=O)[O-]
- NH4(+) (MNXM729302; chebi:28938), H4N, charge 1, SMILES [H][N+]([H])([H])[H]
- L-selenohomocysteine (MNXM733066; chebi:84850), C4H9NO2Se, charge 0, SMILES [NH3+][C@@H](CC[SeH])C(=O)[O-]
- L-selenocystathionine (MNXM731932; chebi:62226), C7H14N2O4Se, charge 0, SMILES [NH3+][C@@H](CC[Se]C[C@H]([NH3+])C(=O)[O-])C(=O)[O-]
- H2O (WATER; mnx:WATER), H2O, charge 0, SMILES [H]O[H]

The same reaction in each source database:
- BiGG: H+ + Ammonium + Pyruvate + Selenohomocysteine = H2O H2O + Selenocystathionine
- KEGG: L-Selenocystathionine + H2O <=> Selenohomocysteine + Ammonia + Pyruvate
- MetaCyc: L-selenocystathionine + H2O => seleno-L-homocysteine + pyruvate + ammonium
- ModelSEED: H2O + Selenocystathionine = NH3 + Pyruvate + Selenohomocysteine
- ModelSEED: H2O + Selenocystathionine = Pyruvate + Selenohomocysteine + NH4+

Names: Selenocystathionine L-homocysteine-lyase (deaminating), cytosol; Selenocystathionine L-homocysteine-lyase (deaminating), chloroplast; selenocystathionine L-homocysteine-lyase (deaminating); Selenocystathionine L-homocysteine-lyase (deaminating); R04941; cysteine-S-conjugate beta-lyase
EC numbers: 4.4.1.13 (cysteine-S-conjugate beta-lyase); 4.4.1.8 (Transferred entry: 4.4.1.13)
Source identifiers: BiGG SELCYSTL, BiGG SELCYSTLh, KEGG R04941, MetaCyc RXN-12729, ModelSEED rxn03379, ModelSEED rxn45351
MetaNetX MNXR104316
